Reaction: N-(6-aminohexanoyl)-6-aminohexanoate amidohydrolase
KEGG reaction R00059

## Equation
N-(6-Aminohexanoyl)-6-aminohexanoate + H2O <=> 2 6-Aminohexanoate

## Compounds
* H2O (C00001, H2O)
* N-(6-Aminohexanoyl)-6-aminohexanoate (C01255, C12H24N2O3)
* 6-Aminohexanoate (C02378, C6H13NO2)

## Substrate-product pairs
* N-(6-Aminohexanoyl)-6-aminohexanoate / 6-Aminohexanoate (RC00090)
* N-(6-Aminohexanoyl)-6-aminohexanoate / 6-Aminohexanoate (RC00096)

## Pathways
* Caprolactam degradation (map00930)
* Microbial metabolism in diverse environments (map01120)

## Enzymes
* 6-aminohexanoate-oligomer exohydrolase (EC 3.5.1.46)

## Orthologs
* 6-aminohexanoate-oligomer exohydrolase (nylB, K01453)

## Cross-references
* RHEA: 21367
